MNXR105787: Y+LAT2 Utilized transport

Reaction: L-threonine [side 1] + Na(+) [side 1] + L-phenylalanine [side 2] = L-threonine [side 2] + Na(+) [side 2] + L-phenylalanine [side 1]
Mass and charge balanced. Transport between compartments.
Compounds:
- L-threonine (MNXM142; chebi:57926), C4H9NO3, charge 0, SMILES C[C@@H](O)[C@H]([NH3+])C(=O)[O-]
- Na(+) (MNXM27; chebi:29101), Na, charge 1, SMILES [Na+]
- L-phenylalanine (MNXM741664; chebi:58095), C9H11NO2, charge 0, SMILES [NH3+][C@@H](CC1=CC=CC=C1)C(=O)[O-]

The same reaction in each source database:
- BiGG r1873 (Y+LAT2 Utilized transport): Sodium [cytosol] + L-Threonine [cytosol] + L-Phenylalanine [extracellular] = L-Phenylalanine [cytosol] + Sodium [extracellular] + L-Threonine [extracellular]
- VMH r1873: Sodium [extracellular] + L-threonine [extracellular] + L-phenylalanine [cytosol] => Sodium [cytosol] + L-threonine [cytosol] + L-phenylalanine [extracellular]
